Disease: Fertile eunuch syndrome
KEGG disease H01973
Also called: Hypogonadotropic hypogonadism-23 without anosmia (HH23)
Category: Congenital malformation

Fertile eunuch syndrome is a form of idiopathic hypogonadotropic hypogonadism in males. It is characterized by eunuchoid features associated with normal or low-normal sized testes, presence of active spermatogenesis despite the absence or scarcity of Leydig cells, and androgenic response (clinical or chemical or both) to administered human chorionic gonadotropin. In this disease, the levels of testosterone and follicle-stimulating hormone (FSH) are inadequate to induce spermatogenesis and the development of secondary sexual characteristics. Mutations in the beta subunit of luteinizing hormone gene have been identified from patients of this disease.

Genes
LHB (luteinizing hormone subunit beta)

Pathways
GnRH signaling pathway (hsa04912)
Prolactin signaling pathway (hsa04917)
Ovarian steroidogenesis (hsa04913)

Parent group
Hypogonadotropic hypogonadism
Hypopituitarism
Male hypogonadism

Classification
Human diseases in ICD-11 classification > 05 Endocrine, nutritional or metabolic diseases > Endocrine diseases > Disorders of the pituitary hormone system > 5A61  Hypofunction or certain other specified disorders of pituitary gland

Cross-references
ICD-11: 5A61.0
MeSH: C537919
OMIM: 228300

References
MCCULLAGH EP et al. A syndrome of eunuchoidism with spermatogenesis, normal urinary FSH and low or normal ICSH: (fertile eunuchs). J Clin Endocrinol Metab 13:489-509 (1953) doi:10.1210/jcem-13-5-489
PASQUALINI RQ. Hypoandrogenic syndrome with normal spermatogenesis. J Clin Endocrinol Metab 13:128-9 (1953) doi:10.1210/jcem-13-1-128
Ozcan KS et al. Fertile eunuch syndrome in association with biventricular noncompaction, bicuspid aortic valve, severe aortic stenosis, and talipes equinovarus. Tex Heart Inst J 40:204-6 (2013)
Makler A et al. The fertile eunuch syndrome. An isolated leydig-cell failure? Andrologia 9:163-70 (1977) PMID:883676
Shiraishi K and Naito K. Fertile eunuch syndrome with the mutations (Trp8Arg and Ile15Thr) in the beta subunit of luteinizing hormone. Endocr J 50:733-7 (2003) doi:10.1507/endocrj.50.733
Valdes-Socin H et al. Testicular effects of isolated luteinizing hormone deficiency and reversal by long-term human chorionic gonadotropin treatment. J Clin Endocrinol Metab 94:3-4 (2009) PMID:19126631 [drug]
